MNXR131040: ketohexokinase

Reaction: L-Galactoheptulose (MNXM168111) + ATP (MNXM3) = L-Galactoheptulose 1-phosphate (MNXM168112) + ADP (MNXM40333)
Not balanced or not checked.
EC numbers: 2.7.1.3 (ketohexokinase)

The same reaction in each source database:
- SABIO-RK 12054: ATP + L-Galactoheptulose = ADP + L-Galactoheptulose 1-phosphate
